AM 694
organism not stated, Comparative Toxicogenomics Database, MeSH C568441

Interactions in context:
- AM 694 binds to and results in increased activity of CNR1 protein (PMID 23494106)
